N-methyl-L-valyl-L-tryptophanol (cpd34934) in ModelSEED biochemistry

formula C17H26N3O2, charge 1, mass 303.403; SMILES C[NH2+][C@H](C(=O)N[C@H](CO)Cc1c[nH]c2ccccc12)C(C)C; InChIKey OQYFURUBPANIIX-BBRMVZONSA-O

MetaCyc CPD-18333

Formed in:
- 2 NADPH + L-Methionine + L-Tryptophan + 3 H+ + L-Valine <=> 2 H2O + 2 NADP + Homocysteine + N-methyl-L-valyl-L-tryptophanol (rxn47279)
Consumed in:
- O2 + H+ + 2 Reduced-ferredoxins + N-methyl-L-valyl-L-tryptophanol <=> 2 H2O + 2 Oxidized-ferredoxins + (-)-indolactam V (rxn44989)